Ribonucleotide reductase subunits
Organism: Homo sapiens
Source: HGNC, mainclass

Members (3):
RRM1, RRM2, RRM2B